Organism: Homo sapiens

Ligands in cell-cell communication lists:
1. Choline: listed by MEBOCOST; metabolite transporter

Receptor: SLC44A2
Protein name: Choline transporter-like protein 2